Ortholog: geranial dehydrogenase
KEGG ortholog K17832
Symbol: geoB
EC: 1.2.1.86

[Reactions catalysed]
  Geranial + NAD+ + H2O <=> Geranic acid + NADH + H+ (R08086)

[Pathways]
  Pinene, camphor and geraniol degradation (map00907)
  Microbial metabolism in diverse environments (map01120)

[Functional classification]
  Enzymes > 1. Oxidoreductases > 1.2  Acting on the aldehyde or oxo group of donors > 1.2.1  With NAD+ or NADP+ as acceptor > 1.2.1.86  geranial dehydrogenase

[Cross-references]
  GO: 0034832

[References]
  Luddeke F et al. Geraniol and geranial dehydrogenases induced in anaerobic monoterpene degradation by Castellaniella defragrans. Appl Environ Microbiol 78:2128-36 (2012) doi:10.1128/AEM.07226-11
